EC 4.1.3.16: 4-Hydroxy-2-oxoglutarate aldolase (BRENDA)
Reaction: 4-hydroxy-2-oxoglutarate = pyruvate + glyoxylate
Class: Lyases > Carbon-carbon lyases > Oxo-acid-lyases
Synonyms: 2-keto-4-hydroxybutyrate aldolase, 2-keto-4-hydroxyglutarate aldolase, 2-keto-4-hydroxyglutaric aldolase, 2-oxo-4-hydroxyglutarate aldolase, 2-oxo-4-hydroxyglutaric aldolase, 4-hydroxy-2-ketoglutarate aldolase, 4-hydroxy-2-ketoglutaric aldolase, 4-hydroxy-2-oxoglutarate aldolase, aldolase, 4-hydroxy-2-oxoglutarate, DHDPSL, dihydrodipicolinate synthase-like enzyme, DL-4-Hydroxy-2-ketoglutarate aldolase, EC 4.1.2.31, hOGA, HOGA1, hydroxyketoglutarate aldolase, Hydroxyketoglutaric aldolase, KHG-aldolase
BRENDA pathways: gluconeogenesis
KEGG pathways: Arginine and proline metabolism; Glyoxylate and dicarboxylate metabolism; Pyruvate metabolism
MetaCyc pathways: methylgallate degradation; protocatechuate degradation I (meta-cleavage pathway); syringate degradation; trans-4-hydroxy-L-proline degradation I

Protein:
- Mammalia, Homo sapiens [Lane 1971, Mdimegh 2017]
- bovine; Bos taurus [Lane 1971, Kobes 1971, Dekker 1975, Hansen 1976, Lane 1977, Grady 1981, Dekker 1992]
- rat; Rattus norvegicus [Adams 1971, Kuratomi 1963, Scholtz 1984, Anderson 1985]
- eda (P0A955); Escherichia coli [Schapfl 2018]
- HOGA1 (Q0P5I5); Bos taurus [Huang 2014]
- HOGA1 (Q86XE5); Homo sapiens [Belostotsky 2010, Riedel 2012, Riedel 2011, Williams 2012, MacDonald 2016]

Natural substrates and products:
- 2-Keto-4-hydroxybutyrate -> ? (metabolism of L-homoserine); Bos taurus [Lane 1971]
- 4-hydroxy-2-oxoglutarate -> ?; Rattus norvegicus [Adams 1971]
- 4-hydroxy-2-oxoglutarate -> ? (catabolism of hydroxyproline, condensation physiologically less important); Mammalia [Lane 1971]
- 4-Hydroxy-2-oxoglutarate -> Pyruvate + glyoxylate; Homo sapiens, Bos taurus [Williams 2012, Huang 2014, MacDonald 2016, Mdimegh 2017]
- 4-Hydroxy-2-oxoglutarate <=> Pyruvate + glyoxylate; Escherichia coli [Schapfl 2018]

Substrates and products:
- 2-keto-3-deoxyglucarate and 2-keto-4,5-dihydroxyvalerate cleaved at slow rate; Rattus norvegicus, Bos taurus [Adams 1971, Kobes 1971]
- 2-keto-4-hydroxy-4-methylglutarate, 2-keto-3-deoxy-6-phosphoclucanate cleaved at slow rate; Bos taurus [Kobes 1971]
- Keq: 11 mM; Bos taurus [Dekker 1975]
- acts on both stereoisomers; Rattus norvegicus, Bos taurus [Adams 1971, Kobes 1971]
- enzyme performs a retro-aldol cleavage reaction reminiscent of the trimeric 2-keto-3-deoxy-6-phosphogluconate aldolases; Homo sapiens [Riedel 2011]
- enzyme shows no stereospecificity in catalyzing the aldol cleavage of the two optical isomers of 2-keto-4-hydroxyglutarate. Enzyme also catalyzes the beta-decarboxylation of oxalacetate, its decarboxylase/aldolae activity ratio is lower than that seen with the pure enzyme from either bovine liver or Escherichia coli; Bos taurus [Dekker 1992]
- equilibrium favours condensation, Keq: 0.73 1/mM; Rattus norvegicus [Kuratomi 1963]
- functional role of SH-groups, conformational changes during catalysis; Bos taurus [Lane 1977]
- mechanism; Bos taurus [Lane 1971, Kobes 1971, Grady 1981]
- specific for glyoxylate and pyruvate; Rattus norvegicus [Kuratomi 1963]
- 2-Keto-4-hydroxybutyrate -> Pyruvate + formaldehyde (D-isomer favoured); Bos taurus [Lane 1971]
- 3-(4-hydroxyphenyl)pyruvate + glyoxylate -> ?; Rattus norvegicus [Scholtz 1984]
- 3-(4-imidazole)pyruvate + glyoxylate -> ?; Rattus norvegicus [Scholtz 1984]
- 4-Hydroxy-2-oxoglutarate -> Pyruvate + glyoxylate; Rattus norvegicus, Bos taurus [Kuratomi 1963, Lane 1971]
- 4-Hydroxy-2-oxoglutarate -> Pyruvate + glyoxylate (both stereoisomers); Rattus norvegicus, Bos taurus [Adams 1971, Kobes 1971]
- 4-Hydroxy-2-oxoglutarate <=> Pyruvate + glyoxylate; Homo sapiens [Riedel 2012, Riedel 2011]
- acetaldehyde + glyoxylate -> ?; Rattus norvegicus [Scholtz 1984]
- D-4-hydroxy-2-oxoglutarate -> pyruvate + glyoxylate; Rattus norvegicus [Adams 1971]
- D-4-hydroxy-2-oxoglutarate <=> pyruvate + glyoxylate; Bos taurus [Dekker 1992]
- Glyoxylate + pyruvate -> 4-Hydroxy-2-ketoglutarate (3-substituted analogs); Rattus norvegicus [Scholtz 1984]
- Glyoxylate + pyruvate -> 4-Hydroxy-2-ketoglutarate (higher specificity for pyruvate than for glyoxylate); Bos taurus [Kobes 1971]
- Glyoxylate + pyruvate -> 4-Hydroxy-2-ketoglutarate (specific, codensation favoured, Keq: 0.73 mM); Rattus norvegicus [Kuratomi 1963]
- L-4-hydroxy-2-oxoglutarate -> pyruvate + glyoxylate; Rattus norvegicus, Bos taurus [Adams 1971, Dekker 1975]
- L-4-hydroxy-2-oxoglutarate <=> pyruvate + glyoxylate; Bos taurus [Dekker 1992]
- Oxaloacetate -> CO2 + pyruvate; Bos taurus, Rattus norvegicus [Dekker 1975, Scholtz 1984, Dekker 1992]
- Oxaloacetate -> CO2 + pyruvate (beta-decarboxylation, about 50% as effective as aldolase); Bos taurus [Kobes 1971]
- pyruvaldehyde + glyoxylate -> ?; Rattus norvegicus [Scholtz 1984]
- Pyruvate + formaldehyde -> 2-Keto-4-hydroxybutyrate (Keq: 4.1 mM); Bos taurus [Lane 1971]
- pyruvate + glyoxylate <=> D-4-hydroxy-2-oxoglutarate; Bos taurus [Dekker 1992]
- pyruvic acid ethyl ester + glyoxylate -> ?; Rattus norvegicus [Scholtz 1984]
- pyruvic acid methyl ester + glyoxylate -> ?; Rattus norvegicus [Scholtz 1984]

Metals and ions:
- no requirement; Rattus norvegicus, Mammalia, Bos taurus [Adams 1971, Kuratomi 1963, Lane 1971, Kobes 1971, Dekker 1975, Hansen 1976, Lane 1977, Grady 1981, Scholtz 1984, Anderson 1985, Dekker 1992]

Activators (+):
- carboxylic acids activate; Bos taurus [Grady 1981]
- 2-mercaptoethanol (50 mM, enhances activity 2fold); Bos taurus [Dekker 1992]
- 2-mercaptoethanol (activates kidney enzyme); Bos taurus [Dekker 1992]
- KCl (activates); Bos taurus [Grady 1981]

Inhibitors (-):
- double inhibitor studies; Rattus norvegicus [Anderson 1985]
- not inhibitory: mercaptoethanol, EDTA, 1,10-phenanthroline, alpha,alpha'-dipyridyl, or 8-hydroxyquinoline up to 10 mM; Bos taurus [Dekker 1992]
- 2-Ketobutyrate (competitive, Ki for 2-keto-4-hydroxybutyrate cleavage: 53 mM, Ki for 2-keto-4-hydroxyglutarate cleavage: 52 mM); Bos taurus [Lane 1971]
- 2-Ketoglutarate (12% inhibition at 20 mM); Bos taurus [Grady 1981]
- 2-Ketoglutarate (competitive, Ki for 2-keto-4-hydroxybutyrate cleavage: 18 mM, Ki for 2-keto-4-hydroxyglutarate cleavage: 18 mM); Bos taurus [Lane 1971]
- 4-hydroxy-2-oxoglutarate (substrate inhibition, Ki: 35 mM); Rattus norvegicus [Anderson 1985]
- 5,5'-dithiobis(2-nitrobenzoate) (glyoxylate and pyruvate protect); Bos taurus [Lane 1977]
- acetaldehyde; Bos taurus [Grady 1981]
- arsenite; Rattus norvegicus [Kuratomi 1963]
- beta-Hydroxypyruvate; Rattus norvegicus [Anderson 1985]
- Bromopyruvate (Ki: 0.018 mM); Rattus norvegicus [Anderson 1985]
- chloride (41% inhibition at 40 mM); Bos taurus [Grady 1981]
- citrate; Bos taurus [Grady 1981]
- CN- (irreversible, in presence of aldehydes, reversible in abscence of aldehydes, 2-keto-4-hydroxyglutarate cleavage, Ki: 0.57 mM); Bos taurus [Hansen 1976]
- Cu2+ (93% inhibition at 2 mM); Rattus norvegicus [Kuratomi 1963]
- cysteine (65% inhibition at 10 mM); Rattus norvegicus [Kuratomi 1963]
- dithiodipyridine (kidney enzyme); Bos taurus [Dekker 1992]
- glycolaldehyde (competitive, Ki for 2-keto-4-hydroxybutyrate cleavage: 2.7 mM, Ki for 2-keto-4-hydroxyglutarate cleavage: 2.4 mM); Bos taurus [Lane 1971]
- Glyoxal (36% inhibition at 20 mM); Bos taurus [Grady 1981]
- glyoxylate; Rattus norvegicus [Adams 1971]
- glyoxylate (Ki: 1.5 mM); Rattus norvegicus [Anderson 1985]
- glyoxylate (bovine enzyme inhibited at lower concentrations than E. coli enzyme); Bos taurus [Grady 1981]
- Halides; Bos taurus [Grady 1981]
- Hg2+ (100% inhibition at 1 microM; kidney enzyme, complete inhibition at 1 mM); Bos taurus [Dekker 1992]
- Hg2+ (complete inhibition at 2 mM); Rattus norvegicus [Kuratomi 1963]
- Hydroxypyruvate (91% inhibition at 20 mM); Bos taurus [Grady 1981]
- iodoacetate (10% inhibition at 10 mM); Rattus norvegicus [Kuratomi 1963]
- Mercaptopyruvate; Rattus norvegicus [Anderson 1985]
- Mn2+ (65% inhibition at 10 mM; kidney enzyme, 65% inhibition at 10 mM); Bos taurus [Dekker 1992]
- N-ethylmaleimide (64% inhibition at 10 mM); Rattus norvegicus [Kuratomi 1963]
- NaBH4; Bos taurus [Lane 1971]
- NaBH4 (azomethine formation with substrates and substrate analogues); Bos taurus [Kobes 1971]
- NaBH4 (incubation of the enzyme with either pyruvate or glyoxylate in the presence of NaBH4 causes extensive loss of aldolase activity concomitant with stable binding of about 1.0-1.5 mol of substrate/mol of enzyme); Bos taurus [Dekker 1992]
- NaBr; Bos taurus [Grady 1981]
- NaBr (18% inhibition at 50 mM, only condensation); Rattus norvegicus [Anderson 1985]
- NaCl; Bos taurus [Grady 1981]
- NaF; Bos taurus [Grady 1981]
- NaF (15% inhibition at 50 mM, only condensation); Rattus norvegicus [Anderson 1985]
- NaI; Bos taurus [Grady 1981]
- oxaloacetate (competitive, Ki: 0.22 mM); Rattus norvegicus [Anderson 1985]
- p-chloromercuribenzoate; Bos taurus [Lane 1977]
- p-chloromercuribenzoate (complete inhibition at 10 mM); Rattus norvegicus [Kuratomi 1963]
- p-mercuribenzoate (kidney enzyme); Bos taurus [Dekker 1992]
- pyruvate; Rattus norvegicus [Adams 1971]
- pyruvate (analogs); Rattus norvegicus [Anderson 1985]
- sulfhydryl-reacting reagents; Bos taurus [Dekker 1975, Dekker 1992]

Ki:
- 0.018 mM for Bromopyruvate; Rattus norvegicus [Anderson 1985]
- 0.22 mM for oxaloacetate (competitive); Rattus norvegicus [Anderson 1985]
- 35 mM for 4-hydroxy-2-oxoglutarate (substrate inhibition); Rattus norvegicus [Anderson 1985]

KM:
- 0.008 mM for 4-hydroxy-2-oxoglutarate (mutant Y140F, pH 8.5, 37°C); Homo sapiens [Riedel 2011]
- 0.011 mM for 4-hydroxy-2-oxoglutarate (wild-type, pH 8.5, 37°C); Homo sapiens [Riedel 2011]
- 0.016 mM for 4-hydroxy-2-oxoglutarate (mutant N78T, pH 8.5, 37°C); Homo sapiens [Riedel 2011]
- 0.024 mM for L-4-hydroxy-2-oxoglutarate (pH 8.3, 37°C); Bos taurus [Dekker 1992]
- 0.031 mM for D-4-hydroxy-2-oxoglutarate (pH 8.3, 37°C); Bos taurus [Dekker 1992]
- 0.044 mM for 4-hydroxy-2-oxoglutarate (mutant S198A, pH 8.5, 37°C); Homo sapiens [Riedel 2011]
- 0.058 mM for 4-hydroxy-2-oxoglutarate (mutant S77T, pH 8.5, 37°C); Homo sapiens [Riedel 2011]
- 0.066 mM for 4-hydroxy-2-oxoglutarate (mutant N78A, pH 8.5, 37°C); Homo sapiens [Riedel 2011]
- 0.077 mM for 4-hydroxy-2-oxoglutarate (mutant S198T, pH 8.5, 37°C); Homo sapiens [Riedel 2011]
- 0.082 mM for 4-hydroxy-2-oxoglutarate (mutant S77V, pH 8.5, 37°C); Homo sapiens [Riedel 2011]
- 0.084 mM for 4-hydroxy-2-oxoglutarate (mutant S77A, pH 8.5, 37°C); Homo sapiens [Riedel 2011]
- 0.1 mM for 4-hydroxy-alpha-ketoglutarate; Bos taurus [Lane 1971]
- 0.11 mM for D-4-hydroxy-2-oxoglutarate; Rattus norvegicus [Adams 1971]
- 0.14 mM for (D)-4-hydroxy-alpha-ketoglutarate; Bos taurus [Dekker 1975]
- 0.22 mM for L-4-hydroxy-2-oxoglutarate; Rattus norvegicus [Adams 1971]
- 0.281 mM for 4-hydroxy-2-oxoglutarate (mutant N78Q, pH 8.5, 37°C); Homo sapiens [Riedel 2011]
- 0.43 mM for glyoxylate; Rattus norvegicus [Kuratomi 1963]
- 1.33 mM for 4-hydroxy-alpha-ketoglutarate; Rattus norvegicus [Kuratomi 1963]
- 10 mM for acetaldehyde; Rattus norvegicus [Scholtz 1984]
- 10 mM for pyruvate; Rattus norvegicus [Kuratomi 1963]
- 2.8 mM for Pyruvic acid ethyl ester; Rattus norvegicus [Scholtz 1984]
- 25 mM for pyruvate; Rattus norvegicus [Scholtz 1984]
- 3.1 mM for 2-Keto-4-hydroxybutyrate; Bos taurus [Lane 1971]
- 3.2 mM for pyruvic acid methyl ester; Rattus norvegicus [Scholtz 1984]
- 30 mM for oxaloacetate (condensation with glyoxylate); Rattus norvegicus [Scholtz 1984]
- 5.1 mM for Pyruvaldehyde; Rattus norvegicus [Scholtz 1984]
- 7.4 mM for 3-(4-imidazole)pyruvate; Rattus norvegicus [Scholtz 1984]
- 7.7 mM for 3-(4-hydroxyphenyl)pyruvate; Rattus norvegicus [Scholtz 1984]
- 71 mM for L-4-hydroxy-2-oxoglutarate; Bos taurus [Dekker 1975]

kcat:
- 0.8 s-1 for 4-hydroxy-2-oxoglutarate (mutant S77T, pH 8.5, 37°C); Homo sapiens [Riedel 2011]
- 1.2 s-1 for 4-hydroxy-2-oxoglutarate (mutant S77V, pH 8.5, 37°C); Homo sapiens [Riedel 2011]
- 13.5 s-1 for DL-2-keto-4-hydroxyglutarate; Bos taurus [Kobes 1971]
- 2.4 s-1 for 4-hydroxy-2-oxoglutarate (mutant S198A, pH 8.5, 37°C); Homo sapiens [Riedel 2011]
- 2.5 s-1 for 4-hydroxy-2-oxoglutarate (mutant S77A, pH 8.5, 37°C); Homo sapiens [Riedel 2011]
- 4 s-1 for 4-hydroxy-2-oxoglutarate (mutant N78T, pH 8.5, 37°C); Homo sapiens [Riedel 2011]
- 5.2 s-1 for 4-hydroxy-2-oxoglutarate (mutant Y140F, pH 8.5, 37°C); Homo sapiens [Riedel 2011]
- 6.1 s-1 for 4-hydroxy-2-oxoglutarate (wild-type, pH 8.5, 37°C); Homo sapiens [Riedel 2011]
- 6.2 s-1 for 4-hydroxy-2-oxoglutarate (mutant N78Q, pH 8.5, 37°C); Homo sapiens [Riedel 2011]
- 7.6 s-1 for 4-hydroxy-2-oxoglutarate (mutant N78A, pH 8.5, 37°C); Homo sapiens [Riedel 2011]
- 7.8 s-1 for 4-hydroxy-2-oxoglutarate (mutant S198T, pH 8.5, 37°C); Homo sapiens [Riedel 2011]

kcat/KM:
- 101 mM-1 s-1 for 4-hydroxy-2-oxoglutarate (mutant S198T, pH 8.5, 37°C); Homo sapiens [Riedel 2011]
- 115 mM-1 s-1 for 4-hydroxy-2-oxoglutarate (mutant N78A, pH 8.5, 37°C); Homo sapiens [Riedel 2011]
- 14 mM-1 s-1 for 4-hydroxy-2-oxoglutarate (mutant S77T, pH 8.5, 37°C); Homo sapiens [Riedel 2011]
- 15 mM-1 s-1 for 4-hydroxy-2-oxoglutarate (mutant S77V, pH 8.5, 37°C); Homo sapiens [Riedel 2011]
- 22 mM-1 s-1 for 4-hydroxy-2-oxoglutarate (mutant N78Q, pH 8.5, 37°C); Homo sapiens [Riedel 2011]
- 250 mM-1 s-1 for 4-hydroxy-2-oxoglutarate (mutant N78T, pH 8.5, 37°C); Homo sapiens [Riedel 2011]
- 30 mM-1 s-1 for 4-hydroxy-2-oxoglutarate (mutant S77A, pH 8.5, 37°C); Homo sapiens [Riedel 2011]
- 55 mM-1 s-1 for 4-hydroxy-2-oxoglutarate (mutant S198A, pH 8.5, 37°C); Homo sapiens [Riedel 2011]
- 555 mM-1 s-1 for 4-hydroxy-2-oxoglutarate (wild-type, pH 8.5, 37°C); Homo sapiens [Riedel 2011]
- 650 mM-1 s-1 for 4-hydroxy-2-oxoglutarate (mutant Y140F, pH 8.5, 37°C); Homo sapiens [Riedel 2011]

Specific activity:
- 0.53 µmol/min/mg (2-keto-4-hydroxybutyrate); Bos taurus [Lane 1971]
- 0.8 µmol/min/mg; Rattus norvegicus [Scholtz 1984]
- 1.8 µmol/min/mg (2-keto-4-hydroxyglutarate); Bos taurus [Lane 1971]
- 5.3 µmol/min/mg; Rattus norvegicus [Kuratomi 1963]
- 7.3 µmol/min/mg; Rattus norvegicus [Anderson 1985]
- 8 µmol/min/mg; Rattus norvegicus [Adams 1971]
- 9.23 µmol/min/mg (kidney enzyme); Bos taurus [Dekker 1992]
- 9.23 µmol/min/mg (pH 8.4, 37°C); Bos taurus [Dekker 1992]
- 9.7 µmol/min/mg; Bos taurus [Dekker 1975]

Function:
- malfunction (enzyme deficiency leads to primary hyperoxaluria type 3); Homo sapiens [Williams 2012]
- malfunction (enzyme mutations ultimately lead to oxalate accumulation and stone formation in primary hyperoxaluria type 3); Homo sapiens [MacDonald 2016]
- malfunction (mutations are responsible for primary hyperoxaluria type III); Homo sapiens [Belostotsky 2010]
- malfunction (primary hyperoxaluria type 3 is due to mutations in the 4-hydroxy-2-oxoglutarate aldolase gene); Homo sapiens [Mdimegh 2017]

Localisation:
- cytoplasm (11% of total activity); Rattus norvegicus [Anderson 1985]
- mitochondrion; Rattus norvegicus, Homo sapiens [Kuratomi 1963, Belostotsky 2010]
- mitochondrion (89% of total activity); Rattus norvegicus [Anderson 1985]

Source tissue:
- brain (poor activity); Rattus norvegicus [Kuratomi 1963]
- kidney; Rattus norvegicus, Bos taurus, Homo sapiens [Kuratomi 1963, Dekker 1992, Williams 2012, Huang 2014]
- liver; Rattus norvegicus, Bos taurus [Adams 1971, Kuratomi 1963, Lane 1971, Kobes 1971, Dekker 1975, Lane 1977, Scholtz 1984, Anderson 1985]

Variants:
- C257G natural mutation associated with Primary Hyperoxaluria type 3. Mutant is quite unstable, has a tendency to aggregate, and retains no measurable activity; Homo sapiens [Riedel 2012]
- DeltaE315 natural mutation associated with Primary Hyperoxaluria type 3. Mutant is quite unstable, has a tendency to aggregate, and retains no measurable activity; Homo sapiens [Riedel 2012]
- G287V (the mutation is associated with primary hyperoxaluria type 3); Homo sapiens [Mdimegh 2017]
- G287V natural mutation associated with Primary Hyperoxaluria type 3. Mutant is quite unstable, has a tendency to aggregate, and retains no measurable activity; Homo sapiens [Riedel 2012]
- K196A (complete loss of activity); Homo sapiens [Riedel 2011]
- N78A (20% of wild-type activity); Homo sapiens [Riedel 2011]
- N78Q (4% of wild-type activity); Homo sapiens [Riedel 2011]
- N78T (45% of wild-type activity); Homo sapiens [Riedel 2011]
- P190L (the mutation is associated with primary hyperoxaluria type 3); Homo sapiens [Mdimegh 2017]
- P190L natural mutation associated with Primary Hyperoxaluria type 3. Mutant is quite unstable, has a tendency to aggregate, and retains no measurable activity; Homo sapiens [Riedel 2012]
- R255X a truncation of 71 residues from the C-terminus associated with Primary Hyperoxaluria type 3. Mutant is quite unstable, has a tendency to aggregate, and retains no measurable activity; Homo sapiens [Riedel 2012]
- R303C natural mutation associated with Primary Hyperoxaluria type 3. Mutant is quite unstable, has a tendency to aggregate, and retains no measurable activity; Homo sapiens [Riedel 2012]
- R70P natural mutation associated with Primary Hyperoxaluria type 3. Mutant is quite unstable, has a tendency to aggregate, and retains no measurable activity; Homo sapiens [Riedel 2012]
- R97C natural mutation associated with Primary Hyperoxaluria type 3. Mutant is quite unstable, has a tendency to aggregate, and retains no measurable activity; Homo sapiens [Riedel 2012]
- S198A (9% of wild-type activity); Homo sapiens [Riedel 2011]
- S198T (18% of wild-type activity); Homo sapiens [Riedel 2011]
- S77A (5% of wild-type activity); Homo sapiens [Riedel 2011]
- S77T (2% of wild-type activity); Homo sapiens [Riedel 2011]
- S77V (2% of wild-type activity); Homo sapiens [Riedel 2011]
- T280I natural mutation associated with Primary Hyperoxaluria type 3. Mutant is quite unstable, has a tendency to aggregate, and retains no measurable activity; Homo sapiens [Riedel 2012]
- Y140F (122% of wild-type activity); Homo sapiens [Riedel 2011]
- Y168F (complete loss of activity); Homo sapiens [Riedel 2011]
- Y39X/R70X (naturally occuring mutations in a patient with type 3 atypical primary hyperoxaluria); Homo sapiens [Williams 2012]

Subunits:
- x * 30000, SDS-PAGE; Bos taurus [Huang 2014]
- x * 32466, mass spectrometry; Homo sapiens [MacDonald 2016]
- x * 32553, electrospray ionization mass spectrometry; Bos taurus [Huang 2014]
- dimer (and tetramer, in equilibrium, 2 * 35249, calculated); Homo sapiens [Riedel 2011]
- tetramer (4 * 35700, SDS-PAGE); Bos taurus [Dekker 1992]
- tetramer (4 * 36000, SDS-PAGE, amino acid composition, kidney enzyme); Bos taurus [Dekker 1992]
- tetramer (and dimer, in equilibrium, 4 * 35249, calculated); Homo sapiens [Riedel 2011]
- tetramer 4 * 35249, calculated; Homo sapiens [Riedel 2012]

Molecular weight:
- 120000 Da (gel filtration); Rattus norvegicus, Bos taurus [Adams 1971, Dekker 1975]
- 131500 gel filtration; Homo sapiens [Riedel 2012]
- 138000 Da (sucrose density gradient centrifugation); Bos taurus [Dekker 1992]
- 140000 Da (gel filtration); Bos taurus [Dekker 1992]
- 144000 Da (gel filtration, sucrose density gradient centrifugation, kidney enzyme); Bos taurus [Dekker 1992]
- 144500 Da (sedimentation equilibrium centrifugation); Bos taurus [Dekker 1992]
- 35249 4 * 35249, calculated; Homo sapiens [Riedel 2012]
- 35249 Da (and dimer, in equilibrium, 4 * 35249, calculated); Homo sapiens [Riedel 2011]
- 35249 Da (and tetramer, in equilibrium, 2 * 35249, calculated); Homo sapiens [Riedel 2011]
- 35700 Da (4 * 35700, SDS-PAGE); Bos taurus [Dekker 1992]
- 36000 Da (4 * 36000, SDS-PAGE, amino acid composition, kidney enzyme); Bos taurus [Dekker 1992]
- 72000 Da (gel filtration); Rattus norvegicus [Anderson 1985]
- 80000 Da (gel filtration); Homo sapiens [MacDonald 2016]
- 90000 Da (gel filtration); Bos taurus [Huang 2014]
- 97200 Da (sedimentation equilibrium centrifugation); Homo sapiens [Riedel 2011]

pH optimum:
- 7.5-8 (condensation, elimination); Rattus norvegicus [Kuratomi 1963]
- 8.1 (2-keto-4-hydroxybutyrate cleavage); Bos taurus [Lane 1971]
- 8.8; Bos taurus [Dekker 1992]
- 8.8 (2-keto-4-hydroxyglutarate cleavage); Bos taurus [Lane 1971, Dekker 1975, Dekker 1992]

pH range:
- 5-9; Rattus norvegicus [Kuratomi 1963]
- 6-9.5 (2-keto-4-hydroxybutyrate cleavage); Bos taurus [Lane 1971]
- 6.3 (50% of maximum activity); Bos taurus [Dekker 1992]
- 7-9 (2-keto-4-hydroxyglutarate cleavage); Bos taurus [Lane 1971]
- 9.6 (60% of maximum activity); Bos taurus [Dekker 1992]

Temperature optimum:
- 37 °C (enzyme assay at); Rattus norvegicus, Bos taurus [Adams 1971, Kuratomi 1963, Lane 1971, Anderson 1985]

Thermal stability:
- 59 °C (constant decay of 0.011 1/min, slow inactivation); Bos taurus [Lane 1971]
- 68 °C (melting temperature); Homo sapiens [MacDonald 2016]

Stability:
- irreversibly inactivated by aminonitrile formation from cyanide and enzyme-substrate complex; Bos taurus [Hansen 1976]

Storage:
- 4¦C, Tris-HCl buffer, pH 7.4, 40% saturated with ammonium sulfate, 6 months, kidney enzyme; Bos taurus [Dekker 1992]
- 4°C, in either 50 mM Tris-HCl or potassium phosphate, pH 7.4, plus 5 mM 2-mercaptoethanol, 0.02% sodium azide, 40% saturated with ammonium sulfate, 100% of initial activity for at least 6 months; Bos taurus [Dekker 1992]
- 4°C, in either 50 mM Tris-HCl or potassium phosphate, pH 7.4, plus 5 mM 2-mercaptoethanol, 0.02% sodium azide, no substantial loss of enzymatic activity for up to 1 month; Bos taurus [Dekker 1992]
- 5¦C, Tris-HCl buffer, pH 7.4, two weeks, sometimes several months; Bos taurus [Dekker 1975]

Crystal structure:
- hamging drop vapor diffusion method, using 100 mM HEPES-NaOH pH 7.0, 200 mM Na2SO4, 22.5% (w/v) PEG 3350, and 20% (v/v) glycerol or 100 mM Tris-HCl pH 8.0 and 1.8 M ammonium sulfate; Bos taurus [Huang 2014]
- to 1.97 A resolution, crystal structure of enzyme bound to pyruvate. Modeling of the 4-hydroxy-2-oxoglutarate-Schiff base intermediate and kinetic analyses of site-directed mutants support the importance of Lys196 as the nucleophile, Tyr168 and Ser77 as components of a proton relay, and Asn78 and Ser198 as unique residues that facilitate substrate binding; Homo sapiens [Riedel 2011]

Cloning:
- expressed in Escherichia coli BL21 (DE3) cells and HEK-293 cells; Homo sapiens [MacDonald 2016]
- expressed in Escherichia coli BL21(DE3) cells; Escherichia coli [Schapfl 2018]
- expression in Escherichia coli; Homo sapiens [Riedel 2012, Riedel 2011]
- genotyping in 28 patients with type 3 atypical primary hyperoxaluria, overview; Homo sapiens [Williams 2012]

Purification:
- kidney enzyme; Bos taurus [Dekker 1992]
- Ni-NTA column chromatography; Escherichia coli [Schapfl 2018]
- phenyl Sepharose column chromatography, Sepharose Q column chromatography, and Superdex 200 gel filtration; Bos taurus [Huang 2014]

Application:
- medicine mutations in the gene encoding for 4-hydroxy-2-oxoglutarate aldolase are associated with an excessive production of oxalate in Primary Hyperoxaluria type 3, PH3. Analysis of nine PH3 human variants reveals that all nine PH3 variants are quite unstable, have a tendency to aggregate, and retain no measurable activity. A buildup of 4-hydroxy-2-oxoglutarate takes place in the urine, sera and liver samples from PH3 patients. One hypothetical component of the molecular basis for the excessive oxalate production in PH3 appears to be the inhibition of glyoxylate reductase by 4-hydroxy-2-oxoglutarate, resulting in a phenotype similar to Primary Hyperoxaluria type 2; Homo sapiens [Riedel 2012]
- synthesis (use as synthetic tool for C-C bond formation considered); Rattus norvegicus [Scholtz 1984]

Names used:
- 2-oxo-3-deoxy-6-phosphogluconate aldolase; Escherichia coli [Schapfl 2018]
- 4-hydroxy-2-oxoglutarate aldolase; Homo sapiens [Belostotsky 2010]
- DHDPSL; Homo sapiens [Belostotsky 2010]
- dihydrodipicolinate synthase-like enzyme; Homo sapiens [Belostotsky 2010]
- eda; Escherichia coli [Schapfl 2018]
- Entner-Doudoroff aldolase; Escherichia coli [Schapfl 2018]
- hOGA; Homo sapiens, Bos taurus [Riedel 2012, Huang 2014]
- HOGA1; Homo sapiens [Williams 2012, MacDonald 2016, Mdimegh 2017]
- KDPGlc aldolase; Escherichia coli [Schapfl 2018]

Specific activity (µmol/min/mg):
- 15.8 pH 8.5, 37°C; Homo sapiens [Riedel 2012]

References:
[Adams 1971] Adams, E. Enzymes and intermediates of hydroxyproline degradation (1971), Methods Enzymol., 17B, 266-306.
[Kuratomi 1963] Kuratomi, K.; Fukunaga, K. The metabolism of gamma-hydroxyglutamate in rat liver. 1. Enzymic synthesis of gamma-hydroxy-alpha-ketoglutarate from pyruvate and glyoxylate (1963), Biochim. Biophys. Acta, 78, 617-628.
[Lane 1971] Lane, R.S.; Shapley, A.; Dekker, E.E. 2-keto-4-Hydroxybutyrate aldolase. Identification as 2-keto-4-hydroxyglutarate aldolase, catalytic properties, and role in mammalian metabolism of L-homoserine (1971), Biochemistry, 10, 1353-1364.
[Kobes 1971] Kobes, R.D.; Dekker, E.E. Variant properties of bovine liver 2-keto-4-hydroxyglutarate aldolase: its beta-decarboxylase activity, lack of substrate stereospecificity, and structural requirements for binding substrate analogs (1971), Biochim. Biophys. Acta, 251, 238-250.
[Dekker 1975] Dekker, E.E.; Kobes, R.D.; Grady, S.R. 2-keto-4-Hydroxyglutarate aldolase from bovine liver (1975), Methods Enzymol., 42C, 280-285.
[Hansen 1976] Hansen, B.A.; Dekker, E.E. Inactivation of bovine liver 2-keto-4-hydroxyglutarate aldolase by cyanide in the presence of aldehydes (1976), Biochemistry, 15, 2912-2917.
[Lane 1977] Lane, R.S.; Hansen, B.A.; Dekker, E.E. Sulfhydryl groups in relation to the structure and catalytic properties of 2-oxo-4-hydroxyglutarate aldolase from bovine liver (1977), Biochim. Biophys. Acta, 481, 212-221.
[Grady 1981] Grady, S.R.; Wang, J.K.; Dekker, E.E. Steady-state kinetics and inhibition studies of the aldol condensation reaction catalized by bovine liver and Escherichia coli 2-keto-4-hydroxyglutarate aldolase (1981), Biochemistry, 20, 2497-2502.
[Scholtz 1984] Scholtz, J.M.; Schuster, S.M. Substrates of hydroxyketoglutarate aldolase (1984), Bioorg. Chem., 12, 229-234.
[Anderson 1985] Anderson, M.; Scholtz, J.M.; Schuster, S.M. Rat liver 4-hydroxy-2-ketoglutarate aldolase: purification and kinetic characterization (1985), Arch. Biochem. Biophys., 236, 82-97.
[Dekker 1992] Dekker, E.E.; Kitson, R.P. 2-keto-4-Hydroxyglutarate aldolase: purification of the homogeneous enzyme from bovine kidney (1992), J. Biol. Chem., 267, 10507-10514.
[Belostotsky 2010] Belostotsky, R.; Seboun, E.; Idelson, G.H.; Milliner, D.S.; Becker-Cohen, R.; Rinat, C.; Monico, C.G.; Feinstein, S.; Ben-Shalom, E.; Magen, D.; Weissman, I.; Charon, C.; Frishberg, Y. Mutations in DHDPSL are responsible for primary hyperoxaluria type III (2010), Am. J. Hum. Genet., 87, 392-399.
[Riedel 2012] Riedel, T.J.; Knight, J.; Murray, M.S.; Milliner, D.S.; Holmes, R.P.; Lowther, W.T. 4-Hydroxy-2-oxoglutarate aldolase inactivity in primary hyperoxaluria type 3 and glyoxylate reductase inhibition (2012), Biochim. Biophys. Acta, 1822, 1544-1552.
[Riedel 2011] Riedel, T.J.; Johnson, L.C.; Knight, J.; Hantgan, R.R.; Holmes, R.P.; Lowther, W.T. Structural and biochemical studies of human 4-hydroxy-2-oxoglutarate aldolase: implications for hydroxyproline metabolism in primary hyperoxaluria (2011), PLoS ONE, 6, e26021.
[Williams 2012] Williams, E.L.; Bockenhauer, D.; vant Hoff, W.G.; Johri, N.; Laing, C.; Sinha, M.D.; Unwin, R.; Viljoen, A.; Rumsby, G. The enzyme 4-hydroxy-2-oxoglutarate aldolase is deficient in primary hyperoxaluria type 3 (2012), Nephrol. Dial. Transplant., 27, 3191-3195.
[Huang 2014] Huang, A.; Baker, E.; Loomes, K. Use of a novel microtitration protocol to obtain diffraction-quality crystals of 4-hydroxy-2-oxoglutarate aldolase from Bos taurus (2014), Acta Crystallogr. Sect. F, 70, 1546-1549 .
[Schapfl 2018] Schapfl, M.; Baier, S.; Fries, A.; Ferlaino, S.; Waltzer, S.; Mueller, M.; Sprenger, G.A. Extended substrate range of thiamine diphosphate-dependent MenD enzyme by coupling of two C-C-bonding reactions (2018), Appl. Microbiol. Biotechnol., 102, 8359-8372 .
[MacDonald 2016] MacDonald, J.R.; Huang, A.D.; Loomes, K.M. Cellular degradation of 4-hydroxy-2-oxoglutarate aldolase leads to absolute deficiency in primary hyperoxaluria type 3 (2016), FEBS Lett., 590, 1467-1476 .
[Mdimegh 2017] Mdimegh, S.; Aquaviva-Bourdain, C.; Omezzine, A.; Souche, G.; Mbarek, I.; Abidi, K.; Gargah, T.; Abroug, S.; Bouslama, A. HOGA1 gene mutations of primary hyperoxaluria type 3 in tunisian patients (2017), J. Clin. Lab. Anal., 31, e22053 .